Curated chemical-gene interactions, Comparative Toxicogenomics Database
Organism: Oikopleura dioica

The compound results in decreased expression of mRNA:
- AASS, ABCF3, ACTA1, ACTB, ACTC1, ADAMTS18, ADGRB3, ADGRE1, ADK, AKR1A1, ALDH16A1, ALDH3A2, ALDH4A1, ALDOC, ARPC2, ARSI, ASTL, ATP5MC1, ATP5MC2, ATP5PF, AUH, BACH1, BCAT1, BMP1, CAV3, CFAP45, CHKA, CHRNA10, CILP2, CKB, CKM, CKMT2, COL12A1, COL14A1, COL1A2, COL24A1, COL6A2, COL6A3, COL6A4, COL6A5, COL6A6, COX5A, COX6B1, CPT2, CUBN, DCK, DDOST, DES, DMBT1, DSP, EEF1A1, EFNB3, EGF, EGR3, EIF3B, EIF3E, ENPEP, EPX, ERAP1, ERGIC1, ESYT1, FABP1, FBLN2, FBN2, FBP2, FCGBP, FGB, FGG, FUT4, GAL3ST3, GLIPR2, GLUD1, GP2, GPR176, GSN, H1-0, HS2ST1, HSP90B1, IDH3B, IDH3G, IGFALS, IMPDH1, INTS6, ITIH1, ITIH3, IVD, JPH1, KCTD1, KIF1B, KLHL25, KLKB1, LARP6, LPIN2, MANF, MATN1, MEP1B, MGAM, MMADHC, MME, MYBPC3, MYCBP, MYH2, MYH4, MYH6, MYH7B, MYL2, MYOM1, NARS1, NDUFA13, NDUFA8, NEBL, NFU1, NOTCH2, NPNT, NR1I3, NR6A1, OC90, OIT3, OLA1, OVCH2, P4HB, PCOLCE2, PCX, PDHA1, PDHX, PDIA4, PFDN6, PGAM2, PHB1, PKD1L2, PKHD1L1, PLA2G1B, PLA2G2A, PLA2G2D, PLG, PNLIP, PPIB, PPT1, PRDX3, PRSS30, PRSS35, PXDN, RBBP5, RCN2, RHEB, RPL7A, SCIN, SETD4, SFXN1, SLC15A2 (PMID 22300585)
- SLC22A21, SLC25A16, SLC25A3, SLC28A3, SLC2A5, SLC2A7, SLC43A2, SLC6A18, SLC7A9, SLC8A3, SORD, SRPRB, SRR, SUCLG1, TECTA, TECTB, TEKT3, TLL2, TMEM165, TMPRSS15, TMPRSS5, TMPRSS9, TNFAIP6, TNNC1, TNNC2, TNNI3, TNNT3, TPM2, TRAP1, TSTD1, TTN, TUBA1C, TUBB5, UGP2, UST, ZFP663, ZFTRAF1 (PMID 22300585)

The compound results in increased expression of mRNA:
- CDK5R2, CHRNB3, CUZD1, CYP2R1, CYP3A13, DDI2, DHRS4, FOXA1, GSTA1, HGD, KCNH5, MEGF6, MRC2, MUSK, MVP, NT5C1B, PTS, SDCBP, SMAD2, SORL1 (PMID 22300585)

Compound: Clofibrate (MeSH D002994)
